SCAND3: innate immunity interactions
Curated in InnateDB. Organism: Homo sapiens.

- ZNF396 interacts with SCAND3 (physical association). anti tag coimmunoprecipitation, epithelial cell, embryonic kidney cell line, PMID 26186194
- ZNF397 interacts with SCAND3 (physical association). anti tag coimmunoprecipitation, epithelial cell, embryonic kidney cell line, PMID 26186194
- ZNF434 interacts with SCAND3 (physical association). anti tag coimmunoprecipitation, epithelial cell, embryonic kidney cell line, PMID 26186194
- ZNF444 interacts with SCAND3 (physical association). anti tag coimmunoprecipitation, epithelial cell, embryonic kidney cell line, PMID 26186194
- ZSCAN20 interacts with SCAND3 (physical association). anti tag coimmunoprecipitation, epithelial cell, embryonic kidney cell line, PMID 26186194